EC 3.2.1.28: alpha,alpha-trehalase (BRENDA) (part 7 of 11)
Reaction: alpha,alpha-trehalose + H2O = beta-D-glucose + alpha-D-glucose

Source tissue:
- activity and gene mRNA level at different developmental stages, expression pattern, overview; Nilaparvata lugens [Gu 2009]
- distribution in the soluble and membrane fractions of the tissues, overview; Tenebrio molitor, Spodoptera frugiperda, Musca domestica [Silva 2006]
- expression pattern in presence or absence of D-glucose; Candida albicans [Pedreno 2004]
- growth on trehalose leads to the Kluyver effect, in contrast to other yeasts; Saccharomyces cerevisiae [Parrou 2005]
- isoform Treh1 is not detected in the brain and Malpighian tubules; Spodoptera litura [Zou 2013]
- no activity in the fat body, distribution in the soluble and membrane fractions of the tissues, overview; Diatraea saccharalis [Silva 2006]
- not detected in astrocytes; Mus musculus [Halbe 2019]
- tissue distribution of soluble trehalase SeTre-1, developmental expression pattern of the two trehalase genes SeTre-1 and SeTre-2, overview; Spodoptera exigua [Chen 2010]
- amniotic fluid (early in gestation amniotic fluid enzyme activity originates exclusively from the fetal kidney, but more and more intestinal enzyme is released into the amniotic cavity as the fetus develops); Oryctolagus cuniculus [Morin 1987]
- anther (high activity); Arabidopsis sp. [Müller 2001]
- ascospore; Schizosaccharomyces pombe [Vicente-Soler 2007]
- ascospore (sudden 10fold increase in trehalase activity within the first min of spore germination. After reaching a maximum between 5 and 10 min, the activity declines back to low values during the next hours); Komagataella pastoris [Thevelein 1982]
- body wall (larval); Tenebrio molitor, Spodoptera frugiperda, Musca domestica, Diatraea saccharalis [Silva 2006]
- brain; Spodoptera litura, Mus musculus [Zou 2013, Halbe 2019]
- cell culture (activity in nitrogen-fixing pure culture is about 4times greater than in non-fixing cultures); Frankia sp. [Lopez 1985]
- cerebellar Purkinje cell (Purkinje cells of the cerebellum show higher immunoreactivity than neurons in the hippocampus and cerebral cortex); Mus musculus [Halbe 2019]
- cerebellum; Mus musculus [Halbe 2019]
- cerebral cortex (strong trehalase activity); Mus musculus [Halbe 2019]
- coelomocyte (low activity); Holothuria leucospilota [Huo 2018]
- columnar cell (midgut); Spodoptera frugiperda [Silva 2009]
- columnar cell (midgut, isozyme SfTre1 is localized at the secretory vesicles and at the glycocalyx of columnar cells); Spodoptera frugiperda [Silva 2009]
- conidium; Trichocladium griseum, Aspergillus niger [Zimmermann 1990, Svanstroem 2013]
- culture filtrate; Lentinula edodes [Murata 2001]
- culture medium; Blastobotrys adeninivorans, Amanita muscaria [Buettner 1992, Wisser 2000]
- cuticle (high expression level of isozyme SeTre-1); Spodoptera exigua [Chen 2010]
- egg; Bombyx mori [Egorova 1991, Huang 2006]
- embryo; Bombyx mori [Huang 2006]
- embryo (in embryonic and larval stages, the transcript levels of Hl-Tre decreases during embryonic development and increases after the pentactula stage); Holothuria leucospilota [Huo 2018]
- embryonic tracheal system; Spodoptera litura [Zou 2013]
- epidermis; Spodoptera litura [Zou 2013]
- epithelium; Tenebrio molitor [Gomez 2013]
- esophagus (low activity); Holothuria leucospilota [Huo 2018]
- fat body (high expression); Spodoptera litura [Zou 2013]
- fat body (high expression level of isozyme SeTre-2); Spodoptera exigua [Chen 2010]
- fat body (larval); Tenebrio molitor, Spodoptera frugiperda, Musca domestica [Silva 2006]
- fat body (of fifth instar larvae and pupae); Spodoptera exigua [Tang 2008]
- flower; Arabidopsis thaliana [Frison 2007]
- goblet cell (cavity, isozyme type 1); Bombyx mori [Mitsumasu 2005]
- hemolymph (larval); Tenebrio molitor, Spodoptera frugiperda, Musca domestica [Silva 2006]
- hemolymph (larval, only soluble); Diatraea saccharalis [Silva 2006]
- hippocampus (strong trehalase activity in the perikarya and dendrites of neurons located in the hippocampus); Mus musculus [Halbe 2019]
- hypha; Rhizophagus intraradices [Ocon 2007]
- intestine; Homo sapiens [Ouyang 2009]
- intestine (acid trehalase); Ascaris suum [Dmitryjuk 2005]
- intestine (brush-border membrane); Oryctolagus cuniculus [Morin 1987, Galand 1984]
- intestine (high level of activity. Positive Hl-Tre signals are observed in the brush borders of the intestinal mucosa); Holothuria leucospilota [Huo 2018]
- intestine (microvillus membrane); Rattus norvegicus [Nakano 1977]
- intestine (mucosa of small intestine); Rattus norvegicus [Sasajima 1975]
- intestine (small intestine); Oryctolagus cuniculus, Rattus norvegicus [Yokota 1986, Sasajima 1975]
- kidney; Sus scrofa, Homo sapiens [Mohd 1990, Ouyang 2009, Cardona 2010, Forcella 2010]
- kidney (brush border membrane); Oryctolagus cuniculus [Morin 1987, Galand 1984]
- kidney (brush-border membrane of cortex); Sus scrofa [Yoneyama 1987]
- kidney (cortex); Oryctolagus cuniculus [Nakano 1985]
- kidney (proximal tubular cells); Homo sapiens [Sasai-Takedatsu 1996]
- larva; Galleria mellonella, Tenebrio molitor, Spodoptera frugiperda, Musca domestica, Diatraea saccharalis, Bombyx mori, Chironomus riparius, Drosophila melanogaster [Kalf 1958, Silva 2006, Silva 2004, Mitsumasu 2005, Silva 2009, Forcella 2010, Cipolla 2014, Chen 2014]
- larva (fifth instar larvae); Spodoptera exigua [Chen 2010]
- larva (in embryonic and larval stages, the transcript levels of Hl-Tre decreases during embryonic development and increases after the pentactula stage); Holothuria leucospilota [Huo 2018]
- larva (midgut); Rhynchosciara americana [Terra 1978]
- leaf; Medicago sativa [Wolska-Mitaszko 2005]
- leaf (low activity); Arabidopsis sp. [Müller 2001]
- leaf (under normal conditions, expression in root nodule is induced compared with leaf and root); Phaseolus vulgaris, Medicago truncatula [Lopez 2008]
- malpighian tubule; Spodoptera exigua, Spodoptera litura [Tang 2008, Zou 2013]
- malpighian tubule (high expression level of isozyme SeTre-1); Spodoptera exigua [Chen 2010]
- malpighian tubule (larval); Tenebrio molitor, Spodoptera frugiperda, Musca domestica, Diatraea saccharalis [Silva 2006]
- midgut; Bombyx mori, Spodoptera litura, Tenebrio molitor [Mitsumasu 2005, Zou 2013, Gomez 2013]
- midgut (columnar cells, distribution of membrane-bound trehalase, isozyme SfTre2, along Spodoptera frugiperda midgut cells, overview); Spodoptera frugiperda [Silva 2009]
- midgut (columnar cells, distribution of soluble trehalase, isozyme SfTre1, along Spodoptera frugiperda midgut cells, overview); Spodoptera frugiperda [Silva 2009]
- midgut (larval); Spodoptera frugiperda, Musca domestica, Diatraea saccharalis [Silva 2006, Silva 2004]
- midgut (of feeding-stage larvae, but not in pupae); Spodoptera exigua [Tang 2008]
- midgut (over 60% of total enzyme activity, larval); Tenebrio molitor [Silva 2006]
- mitral cell (strong trehalase activity); Mus musculus [Halbe 2019]
- muscle; Ascaris suum [Dmitryjuk 2003]
- muscle (acid trehalase); Ascaris suum [Dmitryjuk 2005]
- mycelium; Amanita muscaria, Fusarium oxysporum, Trichocladium griseum [Wisser 2000, Wolska-Mitaszko 2007, Cardello 1994]
- mycorrhiza (activity is strongly decreased in ectomycorrhizas); Amanita muscaria [Wisser 2000]
- neuron (strong trehalase activity in the perikarya and dendrites of neurons located in the hippocampus); Mus musculus [Halbe 2019]
- nodule (vesicle clusters isolated from Alnus rubra nitrogen-fixing nodules infected with ArI3. Activity is 6-7 times greater than in nitrogen-fixing cultures and 26-33 times greater than in non-fixing cultures); Frankia sp. [Lopez 1985]
- optic lobe; Drosophila melanogaster [Chen 2014]
- ovary; Bombyx mori, Rhodnius prolixus [Kamei 2011, Santos 2012]
- ovary (diapause hormone stimulates transcription of the trehalase gene in developing ovaries); Bombyx mori [Su 1994]
- reproductive system (alkaline trehalase); Ascaris suum [Dmitryjuk 2005]
- resting cell; Saccharomyces cerevisiae [Van Solingen 1975]
- root; Medicago sativa [Wolska-Mitaszko 2005]
- root (low activity); Arabidopsis sp. [Müller 2001]
- root (under normal conditions, expression in root nodule is induced compared with leaf and root); Phaseolus vulgaris, Medicago truncatula [Lopez 2008]
- root nodule; Medicago sativa, Phaseolus vulgaris [Wolska-Mitaszko 2005, Garcia 2005]
- root nodule (downregulation under salt stress. Under normal conditions, expression in root nodule is induced compared with leaf and root); Medicago truncatula [Lopez 2008]
- root nodule (under normal conditions, expression in root nodule is induced compared with leaf and root. In senescent nodules, the activity decreases); Phaseolus vulgaris [Lopez 2008]
- seed; Medicago sativa, Cicer arietinum [Wolska-Mitaszko 2005, Kord 2013]
- seedling; Medicago sativa, Arabidopsis thaliana [Wolska-Mitaszko 2005, Frison 2007]
- silique; Arabidopsis thaliana [Frison 2007]
- silique (maturing); Arabidopsis sp. [Müller 2001]
- small intestine; Mus musculus [Gartner 2002]
- spore; Schizosaccharomyces pombe [Beltran 2000]
- spore (contains 2 different forms which are convertible in vivo: a form with low activity found in dormant spores and an active form after breaking the dormancy); Phycomyces blakesleeanus [van Assche 1975]
- stem; Medicago sativa [Wolska-Mitaszko 2005]
- stem (low activity); Arabidopsis sp. [Müller 2001]
- thorax (free and bound enzyme form); Apis mellifera [Talbot 1975]
- trachea (high expression level of isozyme SeTre-2); Spodoptera exigua [Chen 2010]
- urine (activity is low in the healthy infants and elevated in patients with asphyxia. Markedly high activity is observed in patients with Lowe syndrome. Increase of urinary trehalase reflects the extent of renal tubular damage); Homo sapiens [Sasai-Takedatsu 1996]
- vegetative; Dictyostelium discoideum [Temesvari 1997]
- visceral muscle (isozyme type 2); Bombyx mori [Mitsumasu 2005]

Post-translational modification:
- glycoprotein; Oryctolagus cuniculus, Dictyostelium discoideum, Lobosphaera sp., Lentinula edodes, Schizosaccharomyces pombe [Galand 1984, Killick 1983, Nakano 1994, Murata 2001, Vicente-Soler 2007]
- glycoprotein (2 nonglycoprotein enzyme forms: A1 and B1, and 2 glycoprotein enzyme forms: A2 and B2); Oryctolagus cuniculus [Nakano 1985]
- glycoprotein (20% carbohydrate content); Thermomyces lanuginosus [Bharadwaj 1999]
- glycoprotein (23.5% carbohydrate content); Metarhizium anisopliae [Zhao 2006]
- glycoprotein (86% carbohydrate); Saccharomyces cerevisiae [Mittenbuehler 1988]
- glycoprotein (Atc1p contains 20 potential N-glycosylation sites); Candida albicans [Pedreno 2004]
- glycoprotein (acid trehalase); Thermochaetoides thermophila, Mycothermus thermophilus, [Humicola] grisea var. thermoidea [Lucio-Eterovic 2005a]
- glycoprotein (carbohydrate content 81%, extracellular isoform, and 51%, intracellular isoform, respectively); Mycothermus thermophilus [Kadowaki 1996b]
- glycoprotein (carbohydrate content is 72%); Rhizopus microsporus var. rhizopodiformis [de Aquino 2005]
- glycoprotein (contains 12% carbohydrate); Trichocladium griseum [Cardello 1994]
- glycoprotein (contains 2 mol of glucosamine per mol of trehalase); Sus scrofa [Yoneyama 1987]
- glycoprotein (contains 3.1% carbohydrate); Apis mellifera [Lee 2001]
- glycoprotein (contains 43% carbohydrate); Neurospora crassa [Bharadwaj 1999]
- glycoprotein (contains 56% carbohydrate); Trichocladium griseum [Zimmermann 1990]
- glycoprotein (extracellular enzyme contains 81% carbohydrate, intracellular enzyme contains 51% carbohydrate); Mycothermus thermophilus [Kadowaki 1996a]
- glycoprotein (five potential N-glycosylation sites are detected by sequence analysis); Bombyx mori [Su 1994]
- glycoprotein (highly glycosylated); Saccharomyces cerevisiae [Alizadeh 1996]
- glycoprotein (membrane-bound trehalase.SfTre2 contains potential N-glycosylation sites); Spodoptera frugiperda [Silva 2009]
- glycoprotein (recombinant protein with N-terminal His-tag contains O-linked oligosaccharide chains having Galbeta1-3GalNAc-structure without terminal sialic acids); Bombyx mori [Ujita 2011]
- glycoprotein (soluble trehalase.SfTre1 contains potential N-glycosylation sites); Spodoptera frugiperda [Silva 2009]
- glycoprotein (the maturation of trehalase is a stepwise process beginning with a carbohydrate-free 41000 Da protein. This form is core-glycosylated in the endoplasmic reticulum yielding a 76000 Da form observed in sec18 mutant cells. A higher glycosylated 180000 Da enzyme form accumulates in sec7 mutant cells indicating localization in the Golgi body. The apparent molecular mass of the mature enzyme form observed in wild-type cells is 220000 Da); Saccharomyces cerevisiae [Mittenbuehler 1991]
- no glycoprotein (no carbohydrate detected); Thermochaetoides thermophila [De Almeida 1999]
- phosphoprotein (Ntc1 is activated through cAMP-dependent phosphorylation); Candida albicans [Sakaguchi 2020]
- phosphoprotein (Nth1 activity is regulated through cAMP-dependent phosphorylation within 14-3-3 binding motifs, followed by 14-3-3 dimeric protein binding and Ca2+ binding within EF-hand-like motifs. Phosphorylated Nth1 (pNth1) exhibits its activity at neutral pH); Saccharomyces cerevisiae [Sakaguchi 2020]
- phosphoprotein (cAMP-dependent phosphorylation activation); Aspergillus nidulans, Neurospora crassa [Sakaguchi 2020]
- phosphoprotein (enzyme is phosphorylated by cAMP-dependent protein kinase, but not significantly activated); Neurospora crassa [de Almeida 2009]
- phosphoprotein (the enzyme is regulated by reversible phosphorylation mediated by the cAMP-PKA pathway); Saccharomyces cerevisiae [Maicas 2016]
- side-chain modification (enzyme contains some type of bound lipid); Apis mellifera [Talbot 1975]
- side-chain modification (multiple forms of cryptic totally inactive trehalase-c of 32000 Da, 160000 Da and 80000 Da are activated by protein kinase. A single active enzyme form, trehalase-a of 16000 Da is formed); Saccharomyces cerevisiae [Dellamora-Ortiz 1986]

Variants:
- Ntp1p elutes mainly in an inactive conformation instead of the dimeric or trimeric active form of the enzyme. Activation of the enzyme under different conditions depends upon binding through the Ca2+-binding motif as a prerequiste for correct enzyme oligomerization to its active form; Schizosaccharomyces pombe [Franco 2003]
- complementation of the Saccharomyces cerevisiae suc2D mutant SEY6210 strain with different Ath1-invertase chimera, where the Suc2 signal peptide is replaced by full-length ATH1 sequence, overview. Hybrid Ath1 truncated mutants fused at their C-terminus with the yeast internal invertase reveal that a 131 amino acid N-terminal fragment of Ath1 is sufficient to target the fusion protein to the cell surface, enabling growth of the suc2DELTA mutant on sucrose. Removal of the N-terminus of Ath1 causes a strict vacuolar localization. Fusion of the signal peptide of invertase to N-terminally truncated Ath1 allows the ath1D mutant to grow on trehalose, whereas the signal sequence of the vacuolar-targeted Pep4 constrained Ath1 in the vacuole and prevents growth of this mutant on trehalose; Saccharomyces cerevisiae [He 2009]
- construction of enzyme-deficient mutants by gene disruption at two ATC chromosomal alleles; Candida albicans [Pedreno 2004]
- construction of mutants defective in neutral trehalase and/or acid trehalase isozymes, metabolism phenotypes and viability, overview. The mutants show altered recovery from salt stress compared to the wild-type enzyme; Saccharomyces cerevisiae [Garre 2009b]
- enzymatic activity of TreA/TreF hybrids; Escherichia coli [Uhland 2000]
- expression in Saccharomyces cerevisiae mutant lacking the endogenous trehalase nth1 does not rescue its dysfunction or enable the mutant to grow on trehalose. Expression in Saccharomyces cerevisiae trehalase mutants nth1 or ath1 does not rescue their sensitivity to heat, osmotic stress, or oxidative stress; Homo sapiens [Ouyang 2009]
- knockout by RNAi of genes SeTre-1 and SeTre-2 leads to significant higher mortality rates during the larva-pupa stage and pupa-adult stage, lethal phenotypes, overview. Knockdown of SeTre-1 gene largely inhibited the expression of chitin synthase gene A and reduced the chitin content in the cuticle to two-thirds relative to the control insects; Spodoptera exigua [Chen 2010]
- trehalase deletion strains are constructed in the ATCC2001 his3DELTA trp1DELTA leu2DELTA background, deletion of trehalase genes ath1, nth1, and nth2, construction of single and triple mutants, phenotypes, overview. Colonization in the GI tract is not maintained in the triple trehalase deletion strain. Deletion of ATH1 and/or NTH2 does not affect the growth in the presence of these stressors, while strains lacking NTH1 are more sensitive toward oxidative stress; Nakaseomyces glabratus [Van Ende 2021]
- trehalase deletion strains are constructed in the ATCC2001 his3DELTA trp1DELTA leu2DELTA background, deletion of trehalase genes ath1, nth1, and nth2, construction of single and triple mutants, phenotypes, overview. Colonization in the GI tract is not maintained in the triple trehalase deletion strain. Deletion of ATH1 and/or NTH2 does not affect the growth in the presence of these stressors, while strains lacking NTH1 are more sensitive toward oxidative stress. This phenotype is observed in all strains lacking NTH1 with no additive effect of the other trehalases. All nth1DELTA strains show a decreased survival after acute exposure to different concentrations of hydrogen peroxide. The disruption of NTH1 does not affect growth in the presence of salt nor cell wall stress; Nakaseomyces glabratus [Van Ende 2021]
- trehalase deletion strains are constructed in the ATCC2001 his3DELTA trp1DELTA leu2DELTA background, deletion of trehalase genes ath1, nth1, and nth2, construction of single and triple mutants, phenotypes, overview. The single Ath1 deletion strain shows a similar colonization as the wild type strain, while the triple deletion strain is not able to establish a stable colonization of the GI-tract, as over 66% of the mice clear the Candida glabrata administered at day 21. Deletion of ATH1 and/or NTH2 does not affect the growth in the presence of these stressors, while strains lacking NTH1 are more sensitive toward oxidative stress; Nakaseomyces glabratus [Van Ende 2021]
- D108K (mutant enzyme fails to bind Ca2+ or to undergo enzyme activation); Schizosaccharomyces pombe [Franco 2003]
- D322A (at least four orders of magnitude less active than wild type trehalase, with no structural difference between mutant and wild type enzyme discernible by circular dichroism. Mutation causes an increase in the activation energy for trehalose hydrolysis); Spodoptera frugiperda [Silva 2010]
- D97L (mutant enzyme fails to bind Ca2+ or to undergo enzyme activation); Schizosaccharomyces pombe [Franco 2003]
- E520A (at least four orders of magnitude less active than wild type trehalase, with no structural difference between mutant and wild type enzyme discernible by circular dichroism. Mutation causes an increase in the activation energy for trehalose hydrolysis. In presence of azide, activity increases three fold); Spodoptera frugiperda [Silva 2010]
- R169A (at least four orders of magnitude less active than wild type trehalase, with no structural difference between mutant and wild type enzyme discernible by circular dichroism. Mutation causes an increase in the activation energy for trehalose hydrolysis); Spodoptera frugiperda [Silva 2010]
- R222A (at least four orders of magnitude less active than wild type trehalase, with no structural difference between mutant and wild type enzyme discernible by circular dichroism. Mutation causes an increase in the activation energy for trehalose hydrolysis); Spodoptera frugiperda [Silva 2010]

References:
[Mittenbuehler 1988] Mittenbuehler, K.; Holzer, H. Purification and characterization of acid trehalase from the yeast suc2 mutant [published erratum appears in J Biol Chem 1988 Nov 5; 263(31):16512] (1988), J. Biol. Chem., 263, 8537-8543.
[Yoneyama 1987] Yoneyama, Y. Purification and properties of detergent-solubilized pig kidney trehalase (1987), Arch. Biochem. Biophys., 255, 168-175.
[Morin 1987] Morin, P.R.; Potier, M. Intestinal and renal origin of trehalase activity in rabbit amniotic fluid (1987), Biochim. Biophys. Acta, 923, 371-380.
[Dellamora-Ortiz 1986] Dellamora-Ortiz, G.M.; Ortiz, C.H.D.; Maia, J.C.C.; Panek, A.D. Partial purification and characterization of the interconvertible forms of trehalase from Saccharomyces cerevisiae (1986), Arch. Biochem. Biophys., 251, 205-214.
[Yokota 1986] Yokota, K.; Nishi, Y.; Takesue, Y. Purification and characterization of amphiphilic trehalase from rabbit small intestine (1986), Biochim. Biophys. Acta, 881, 405-414.
[Lopez 1985] Lopez, M.F.; Torrey, J.G. Purification and properties of trehalase in Frankia ArI3 (1985), Arch. Microbiol., 143, 209-215.
[Nakano 1985] Nakano, M.; Sacktor, B. Isolation and characterization of four forms of trehalase from rabbit kidney cortex (1985), J. Biochem., 97, 1329-1335.
[Galand 1984] Galand, G. Purification and characterization of kidney and intestinal brush-border membrane trehalases from the rabbit (1984), Biochim. Biophys. Acta, 789, 10-19.
[Bharadwaj 1999] Bharadwaj, G.; Maheshwari, R. A comparison of thermal characteristics and kinetic parameters of trehalase from a thermophilic and a mesophilic fungus (1999), FEMS Microbiol. Lett., 181, 187-193.
[Killick 1983] Killick, K.A. Trehalase from the cellular slime mold Dictyostelium discoideum: purification and characterization of the homogeneous enzyme from myxamoebae (1983), Arch. Biochem. Biophys., 222, 561-573.
[Thevelein 1982] Thevelein, J.M.; den Hollander, J.A.; Shulman, R.C. Changes in the activity and properties of trehalase during early germination of yeast ascospores: correlation with trehalose breakdown as studied by in vivo 13C NMR (1982), Proc. Natl. Acad. Sci. USA, 79, 3503-3507.
[Terra 1978] Terra, W.R.; Ferreira, C.; De Bianchi, A.G. Physical properties and Tris inhibition of an insect trehalase and a thermodynamic approach to the nature of its active site (1978), Biochim. Biophys. Acta, 524, 131-141.
[Nakano 1977] Nakano, M.; Sumi, Y.; Miyakawa, M. Purification and properties of trehalase from rat intestinal mucosal cells (1977), J. Biochem., 81, 1041-1049.
[Talbot 1975] Talbot, B.G.; Muir, J.G.; Huber, R.E. Properties of a free and a solubilized form of bound alpha,alpha-trehalase purified from honey bee thorax (1975), Can. J. Biochem., 53, 1106-1117.
[Sasajima 1975] Sasajima, K.; Kawachi, T.; Sato, S.; Sugimura, T. Purification and properties of alpha,alpha-trehalase from the mucosa of rat small intestine (1975), Biochim. Biophys. Acta, 403, 139-146.
[van Assche 1975] van Assche, J.A.; Carlier, A.R. Some properties of trehalase from Phycomyces blakesleeanus (1975), Biochim. Biophys. Acta, 391, 154-161.
[Van Solingen 1975] Van Solingen, P.; van der Plaat, J.B. Partial purification of the protein system controlling the breakdown of trehalose in baker's yeast (1975), Biochem. Biophys. Res. Commun., 62, 553-560.
[Kalf 1958] Kalf, G.F.; Rieder, S.V. The purification and properties of trehalase (1958), J. Biol. Chem., 230, 691-698.
[Kadowaki 1996a] Kadowaki, M.K.; de Lourdes Polizeli, M.; Terenzi, H.F.; Jorge, J.A. Characterization of trehalase activities from the thermophilic fungus Scytalidium thermophilum (1996), Biochim. Biophys. Acta, 1291, 199-205.
[Temesvari 1997] Temesvari, L.A.; Cotter, D.A. Trehalase of Dictyostelium discoideum: inhibition by amino-containing analogs of trehalose and affinity purification (1997), Biochimie, 79, 229-239.
[Mohd 1990] Mohd, H.; Honek, S.; Honek, J.F. Time-dependent inhibition of porcine kidney trehalase by aminosugars (1990), FEBS Lett., 262, 359-362.
[Su 1994] Su, Z.H.; Ikeda, M.; Sato, Y.; Saito, H.; Imai, K.; Isobe, M.; Yamashita, O. Molecular characterization of ovary trehalase of the silkworm, Bombyx mori and its transcriptional activation by diapause hormone (1994), Biochim. Biophys. Acta, 1218, 366-374.
[Buettner 1992] Buettner, R.; Birnbaum, D. Purification and characterization of trehalase from the yeast Arxula adeninivorans (1992), Zentralbl. Mikrobiol., 147, 291-296.
[Egorova 1991] Egorova, T.A.; Khomidov, K.S. Purification and properties of membrane-bound trehalase from silkworm eggs (1991), Biokhimiya, 56, 1374-1384.
[Sasai-Takedatsu 1996] Sasai-Takedatsu, M.; Taketani, S.; Nagata, N.; Furukawa, T.; Tokunaga, R.; Kojima, T.; Kobayashi, Y. Human trehalase: characterization, localization, and its increase in urine by renal proximal tubular damage (1996), Nephron, 73, 179-185.
[Mittenbuehler 1991] Mittenbuehler, K.; Holzer, H. Characterization of different forms of yeast acid trehalase in the secretory pathway (1991), Arch. Microbiol., 155, 217-220.
[Alizadeh 1996] Alizadeh, P.; Klionsky, D.J. Purification and biochemical characterization of the ATH1 gene product vacuolar acid trehalase, from Saccharomyces cerevisiae (1996), FEBS Lett., 391, 273-278.
[Zimmermann 1990] Zimmermann, A.L.S.; Terenzi, H.F.; Jorge, J.A. Purification and properties of an extracellular conidial trehalase from Humicola grisea var. thermoidea (1990), Biochim. Biophys. Acta, 1036, 41-46.
[De Almeida 1999] De Almeida, E.M.; de Lourdes Polizeli, M.; Terenzi, H.F.; Jorge, J.A. Biochemical characterization of a Ca2+-dependent acid trehalase activity from the thermophilic fungus Chaetomium thermophilum var. coprophilum (1999), FEMS Microbiol. Lett., 171, 11-15.
[Nakano 1994] Nakano, H.; Moriwaki, M.; Washino, T.; Kino, T.; Yoshizumi, H.; Kitahara, S. Purification and some properties of a trehalase from a green alga, Lobosphaera sp. (1994), Biosci. Biotechnol. Biochem., 58, 1430-1434.
[Franco 2003] Franco, A.; Soto, T.; Vicente-Soler, J.; Paredes, V.; Madrid, M.; Gacto, M.; Cansado, J. A role for calcium in the regulation of neutral trehalase activity in the fission yeast Schizosaccharomyces pombe (2003), Biochem. J., 376, 209-217.
[Gartner 2002] Gartner, H.; Shukla, P.; Markesich, D.C.; Solomon, N.S.; Oesterreicher, T.J.; Henning, S.J. Developmental expression of trehalase: role of transcriptional activation (2002), Biochim. Biophys. Acta, 1574, 329-336.
[Lee 2001] Lee, J.H.; Tsuji, M.; Nakamura, M.; Nishimoto, M.; Okuyama, M.; Mori, H.; Kimura, A.; Matsui, H.; Chiba, S. Purification and identification of the essential ionizable groups of honeybee, Apis mellifera L., trehalase (2001), Biosci. Biotechnol. Biochem., 65, 2657-2665.
[Dmitryjuk 2003] Dmitryjuk, M.; Zoltowska, K. Purification and characterization of acid trehalase from muscle of Ascaris suum (Nematoda) (2003), Comp. Biochem. Physiol. B, 136, 61-69.
[Beltran 2000] Beltran, F.F.; Castillo, R.; Vicente-Soler, J.; Cansado, J.; Gacto, M. Role for trehalase during germination of spores in the fission yeast Schizosaccharomyces pombe (2000), FEMS Microbiol. Lett., 193, 117-121.
[Uhland 2000] Uhland, K.; Mondigler, M.; Spiess, C.; Prinz, W.; Ehrmann, M. Determinants of translocation and folding of TreF, a trehalase of Escherichia coli (2000), J. Biol. Chem., 275, 23439-23445.
[Murata 2001] Murata, M.; Nagai, M.; Takao, M.; Suzuki, A.; Sakai, T.; Terashita, T. Purification and characterization of an extracellular acid trehalase from Lentinula edodes (2001), Mycoscience, 42, 479-482.
[Wisser 2000] Wisser, G.; Guttenberger, M.; Hampp, R.; Nehls, U. Identification and characterization of an extracellular acid trehalase from the ectomycorrhizal fungus Amanita muscaria (2000), New Phytol., 146, 169-175.
[Müller 2001] Müller, J.; Aeschbacher, R.A.; Wingler, A.; Boller, T.; Wiemken, A. Trehalose and trehalase in Arabidopsis (2001), Plant Physiol., 125, 1086-1093.
[Wolska-Mitaszko 2005] Wolska-Mitaszko, B.; Molestak, E.; Malek, W. Properties of trehalase from different organs of alfalfa, Medicago sativa (2005), Acta Physiol. Plant., 27, 53-60.
[Lucio-Eterovic 2005a] Lucio-Eterovic, A.K.B.; Jorge, J.A.; Polizeli, M.de L.T.M.; Terenzi, H.F. Biochemical characterisation of the trehalase of thermophilic fungi: an enzyme with mixed properties of neutral and acid trehalase (2005), Biochim. Biophys. Acta, 1723, 201-207.
[Silva 2006] Silva, M.C.P.; Terra, W.R.; Ferreira, C. Absorption of toxic beta-glucosides produced by plants and their effects on tissue trehalase from insects (2006), Comp. Biochem. Physiol. B, 143, 367-373.
[de Aquino 2005] de Aquino, A.C.M.; Peixoto-Nogueira, S.C.; Jorge, J.A.; Terenzi, H.F.; Polizeli, M.de L. Characterization of an acid trehalase produced by the thermotolerant fungus Rhizopus microsporus var. rhizopodiformis: biochemical properties and immunochemical localisation (2005), FEMS Microbiol. Lett., 251, 169-175.
[Parrou 2005] Parrou, J.L.; Jules, M.; Beltran, G.; Francois, J. Acid trehalase in yeasts and filamentous fungi: localization, regulation and physiological function (2005), FEMS Yeast Res., 5, 503-511.
[Dmitryjuk 2005] Dmitryjuk, M.; Zoltowska, K.; Lopienska-Biernat, E. The properties of trehalose hydrolyzing enzymes from tissues extracts of Ascaris suum (Nematoda) (2005), Helminthologia, 42, 15-20.
[Silva 2004] Silva, M.C.P.; Terra, W.R.; Ferreira, C. The role of carboxyl, guanidine and imidazole groups in catalysis by a midgut trehalase purified from an insect larvae (2004), Insect Biochem. Mol. Biol., 34, 1089-1099.
[Mitsumasu 2005] Mitsumasu, K.; Azuma, M.; Niimi, T.; Yamashita, O.; Yaginuma, T. Membran-penetrating trehalase from silkworm Bombyx mori. Molecular cloning and localization in larval midgut (2005), Insect Mol. Biol., 14, 501-508.
[Pedreno 2004] Pedreno, Y.; Maicas, S.; Arguelles, J.C.; Sentandreu, R.; Valentin, E. The ATC1 gene encodes a cell wall-linked acid trehalase required for growth on trehalose in Candida albicans (2004), J. Biol. Chem., 279, 40852-40860.
[Garcia 2005] Garcia, N.A.T.; Iribarne, C.; Lopez, M.; Herrera-Cervera, J.A.; Lluch, C. Physiological implications of trehalase from Phaseolus vulgaris root nodules: partial purification and characterization (2005), Plant Physiol. Biochem., 43, 355-361.
[Frison 2007] Frison, M.; Parrou, J.L.; Guillaumot, D.; Masquelier, D.; Francois, J.; Chaumont, F.; Batoko, H. The Arabidopsis thaliana trehalase is a plasma membrane-bound enzyme with extracellular activity (2007), FEBS Lett., 581, 4010-4016.
[Zhao 2006] Zhao, H.; Charnley, A.K.; Wang, Z.; Yin, Y.; Li, Z.; Li, Y.; Cao, Y.; Peng, G.; Xia, Y. Identification of an extracellular acid trehalase and its gene involved in fungal pathogenesis of Metarhizium anisopliae (2006), J. Biochem., 140, 319-327.
[Huang 2006] Huang, J.; Furusawa, T.; Sadakane, K.; Sugimura, Y. Purification and properties of two types of soluble trehalases from embryonic larvae of the silkworm, Bombyx mori (2006), J. Insect Biotechnol. Sericol., 75, 1-8.
[Vicente-Soler 2007] Vicente-Soler, J.; Soto, T.; Madrid, M.; Nunez, A.; Cansado, J.; Gacto, M. Solubilization and characterization of a cell wall-bound trehalase from ascospores of the fission yeast Schizosaccharomyces pombe (2007), Microbiol. Res., 164, 304-311.
[Wolska-Mitaszko 2007] Wolska-Mitaszko, B.; Jaroszuk-Scisei, J.; Pszeniczna, K. Isoforms of trehalase and invertase of Fusarium oxysporum (2007), Mycol. Res., 111, 456-465.
[Ocon 2007] Ocon, A.; Hampp, R.; Requena, N. Trehalose turnover during abiotic stress in arbuscular mycorrhizal fungi (2007), New Phytol., 174, 879-891.
[Ouyang 2009] Ouyang, Y.; Xu, Q.; Mitsui, K.; Motizuki, M.; Xu, Z. Human trehalase is a stress responsive protein in Saccharomyces cerevisiae (2009), Biochem. Biophys. Res. Commun., 379, 621-625.
[Tang 2008] Tang, B.; Chen, X.; Liu, Y.; Tian, H.; Liu, J.; Hu, J.; Xu, W.; Zhang, W. Characterization and expression patterns of a membrane-bound trehalase from Spodoptera exigua (2008), BMC Mol. Biol., 9, 51.
[Lopez 2008] Lopez, M.; Tejera, N.A.; Iribarne, C.; Lluch, C.; Herrera-Cervera, J.A. Trehalose and trehalase in root nodules of Medicago truncatula and Phaseolus vulgaris in response to salt stress (2008), Physiol. Plant., 134, 575-582.
[de Almeida 2009] de Almeida, F.M.; Bonini, B.M.; Beton, D.; Jorge, J.A.; Terenzi, H.F.; da Silva, A.M. Heterologous expression in Escherichia coli of Neurospora crassa neutral trehalase as an active enzyme (2009), Protein Expr. Purif., 65, 185-189.
[He 2009] He, S.; Bystricky, K.; Leon, S.; Francois, J.M.; Parrou, J.L. The Saccharomyces cerevisiae vacuolar acid trehalase is targeted at the cell surface for its physiological function (2009), FEBS J., 276, 5432-5446.
[Silva 2009] Silva, M.C.; Ribeiro, A.F.; Terra, W.R.; Ferreira, C. Sequencing of Spodoptera frugiperda midgut trehalases and demonstration of secretion of soluble trehalase by midgut columnar cells (2009), Insect Mol. Biol., 18, 769-784.
[Gu 2009] Gu, J.; Shao, Y.; Zhang, C.; Liu, Z.; Zhang, Y. Characterization of putative soluble and membrane-bound trehalases in a hemipteran insect, Nilaparvata lugens (2009), J. Insect Physiol., 55, 997-1002.
[Garre 2009b] Garre, E.; Matallana, E. The three trehalases Nth1p, Nth2p and Ath1p participate in the mobilization of intracellular trehalose required for recovery from saline stress in Saccharomyces cerevisiae (2009), Microbiology, 155, 3092-3099.
[Chen 2010] Chen, J.; Tang, B.; Chen, H.; Yao, Q.; Huang, X.; Chen, J.; Zhang, D.; Zhang, W. Different functions of the insect soluble and membrane-bound trehalase genes in chitin biosynthesis revealed by RNA interference (2010), PLoS ONE, 5, e10133.
[Cardona 2010] Cardona, F.; Goti, A.; Parmeggiani, C.; Parenti, P.; Forcella, M.; Fusi, P.; Cipolla, L.; Roberts, S.M.; Davies, G.J.; Gloster, T.M. Casuarine-6-O-alpha-D-glucoside and its analogues are tight binding inhibitors of insect and bacterial trehalases (2010), Chem. Commun. (Camb. ), 46, 2629-2631.
[Forcella 2010] Forcella, M.; Cardona, F.; Goti, A.; Parmeggiani, C.; Cipolla, L.; Gregori, M.; Schirone, R.; Fusi, P.; Parenti, P. A membrane-bound trehalase from Chironomus riparius larvae: purification and sensitivity to inhibition (2010), Glycobiology, 20, 1186-1195.
[Silva 2010] Silva, M.C.; Terra, W.R.; Ferreira, C. The catalytic and other residues essential for the activity of the midgut trehalase from Spodoptera frugiperda (2010), Insect Biochem. Mol. Biol., 40, 733-741.
[Ujita 2011] Ujita, M.; Yamanaka, M.; Maeno, Y.; Yoshida, K.; Ohshio, W.; Ueno, Y.; Banno, Y.; Fujii, H.; Okumura, H. Expression of active and inactive recombinant soluble trehalase using baculovirus-silkworm expression system and their glycan structures (2011), J. Biosci. Bioeng., 111, 22-25.
[Kamei 2011] Kamei, Y.; Hasegawa, Y.; Niimi, T.; Yamashita, O.; Yaginuma, T. Trehalase-2 protein contributes to trehalase activity enhanced by diapause hormone in developing ovaries of the silkworm, Bombyx mori (2011), J. Insect Physiol., 57, 608-613.
[Santos 2012] Santos, R.; Alves-Bezerra, M.; Rosas-Oliveira, R.; Majerowicz, D.; Meyer-Fernandes, J.R.; Gondim, K.C. Gene identification and enzymatic properties of a membrane-bound trehalase from the ovary of Rhodnius prolixus (2012), Arch. Insect Biochem. Physiol., 81, 199-213.
[Cipolla 2014] Cipolla, L.; Sgambato, A.; Forcella, M.; Fusi, P.; Parenti, P.; Cardona, F.; Bini, D. N-Bridged 1-deoxynojirimycin dimers as selective insect trehalase inhibitors (2014), Carbohydr. Res., 389, 46-49.
[Zou 2013] Zou, Q.; Wei, P.; Xu, Q.; Zheng, H.Z.; Tang, B.; Wang, S.G. cDNA cloning and characterization of two trehalases from Spodoptera litura (Lepidoptera; Noctuidade) (2013), Genet. Mol. Res., 12, 901-915.
[Gomez 2013] Gomez, A.; Cardoso, C.; Genta, F.A.; Terra, W.R.; Ferreira, C. Active site characterization and molecular cloning of Tenebrio molitor midgut trehalase and comments on their insect homologs (2013), Insect Biochem. Mol. Biol., 43, 768-780.
[Chen 2014] Chen, X.; Quan, Y.; Wang, H.; Luo, H. Trehalase regulates neuroepithelial stem cell maintenance and differentiation in the Drosophila optic lobe (2014), PLoS ONE, 9, e101433.
[Svanstroem 2013] Svanstroem, A.; Melin, P. Intracellular trehalase activity is required for development, germination and heat-stress resistance of Aspergillus niger conidia (2013), Res. Microbiol., 164, 91-99.
[Kord 2013] Kord, M.; Youssef, E.; Ahmed, H.; Qaid, E. Purification and characterization of trehalase from seeds of chickpea (Cicer arietinum L.) (2013), Turk. J. Biol., 37, 661-669.
[Cardello 1994] Cardello, L.; Terenzi, H. F.; Jorge, J. A. A cytosolic trehalase from the thermophilic fungus Humicola grisea var. thermoidea (1994), Microbiology, 140, 1671-1677.
[Kadowaki 1996b] Kadowaki, M.K.; Polizeli, M.L.; Terenzi, H.F.; Jorge, J.A. Characterization of trehalase activities from the thermophilic fungus Scytalidium thermophilum (1996), Biochim. Biophys. Acta, 1291, 199-205 .
[Maicas 2016] Maicas, S.; Guirao-Abad, J.; Argüelles, J. Yeast trehalases Two enzymes, one catalytic mission (2016), Biochim. Biophys. Acta, 1860, 2249-2254 .
[Huo 2018] Huo, D.; Jiang, X.; Wu, X.; Ren, C.; Yu, Z.; Liu, J.; Li, H.; Ruan, Y.; Wen, J.; Chen, T.; Hu, C. First echinoderm trehalase from a tropical sea cucumber (Holothuria leucospilota) Molecular cloning and mRNA expression in different tissues, embryonic and larval stages, and under a starvation challenge (2018), Gene, 665, 74-81 .
[Halbe 2019] Halbe, L.; Rami, A. Trehalase localization in the cerebral cortex, hippocampus and cerebellum of mouse brains (2019), J. Adv. Res., 18, 71-79 .
[Sakaguchi 2020] Sakaguchi, M. Diverse and common features of trehalases and their contributions to microbial trehalose metabolism (2020), Appl. Microbiol. Biotechnol., 104, 1837-1847.
[Van Ende 2021] Van Ende, M.; Timmermans, B.; Vanreppelen, G.; Siscar-Lewin, S.; Fischer, D.; Wijnants, S.; Romero, C.L.; Yazdani, S.; Rogiers, O.; Demuyser, L.; Van Zeebroeck, G.; Cen, Y.; Kuchler, K.; Brunke, S.; Van Dijck, P. The involvement of the Candida glabrata trehalase enzymes in stress resistance and gut colonization (2021), Virulence, 12, 329-345.